Equation: testosterone + 3 reduced [NADPH--hemoprotein reductase] + 3 O2 = 17beta-estradiol + formate + 3 oxidized [NADPH--hemoprotein reductase] + 4 H2O + 4 H(+)
Left side:
- testosterone: CHEBI:17347; formula C19H28O2, charge 0; SMILES C[C@]12CC[C@H]3[C@@H](CCC4=CC(=O)CC[C@@]43C)[C@@H]1CC[C@@H]2O
- 3 x reduced [NADPH--hemoprotein reductase]: GENERIC:11964; reactive part FMNH2 (CHEBI:57618)
- 3 x O2 [dioxygen]: CHEBI:15379; formula O2, charge 0; SMILES O=O
Right side:
- 17beta-estradiol [17β-estradiol]: CHEBI:16469; formula C18H24O2, charge 0; SMILES C[C@]12CC[C@@H]3c4ccc(O)cc4CC[C@H]3[C@@H]1CC[C@@H]2O
- formate: CHEBI:15740; formula CHO2, charge -1; SMILES O=C[O-]
- 3 x oxidized [NADPH--hemoprotein reductase]: GENERIC:11965; reactive part FMN (CHEBI:58210)
- 4 x H2O [water]: CHEBI:15377; formula H2O, charge 0; SMILES O
- 4 x H(+) [hydron]: CHEBI:15378; formula H, charge 1; SMILES [H+]
Reaction SMILES (left to right): [H][C@@]12CCC3=CC(=O)CC[C@]3(C)[C@@]1([H])CC[C@]1(C)[C@@H](O)CC[C@@]21[H].CC1=C(C)C=C2C(=C1)NC1=C(NC(=O)NC1=O)N2C[C@H](O)[C@H](O)[C@H](O)COP(=O)([O-])[O-].CC1=C(C)C=C2C(=C1)NC1=C(NC(=O)NC1=O)N2C[C@H](O)[C@H](O)[C@H](O)COP(=O)([O-])[O-].CC1=C(C)C=C2C(=C1)NC1=C(NC(=O)NC1=O)N2C[C@H](O)[C@H](O)[C@H](O)COP(=O)([O-])[O-].O=O.O=O.O=O>>[H][C@@]12CCC3=CC(O)=CC=C3[C@@]1([H])CC[C@]1(C)[C@@H](O)CC[C@@]21[H].[H]C(=O)[O-].CC1=C(C)C=C2C(=C1)/N=C1/C(=O)[N-]C(=O)N=C1N2C[C@H](O)[C@H](O)[C@H](O)COP(=O)([O-])[O-].CC1=C(C)C=C2C(=C1)/N=C1/C(=O)[N-]C(=O)N=C1N2C[C@H](O)[C@H](O)[C@H](O)COP(=O)([O-])[O-].CC1=C(C)C=C2C(=C1)/N=C1/C(=O)[N-]C(=O)N=C1N2C[C@H](O)[C@H](O)[C@H](O)COP(=O)([O-])[O-].[H]O[H].[H]O[H].[H]O[H].[H]O[H].[H+].[H+].[H+].[H+]
Status: approved, chemically balanced.

Enzymes curated in Swiss-Prot (24 proteins, 21 organisms):
- Homo sapiens (Human): CYP19A1 (P11511; physiological direction left-to-right; experimental; PMID:2848247)
- Anguilla japonica (Japanese eel): cyp19a1 (Q6QHT9; by similarity)
- Bos taurus (Bovine): CYP19A1 (P46194; physiological direction left-to-right; by similarity)
- Callithrix jacchus (White-tufted-ear marmoset) (Simia Jacchus): CYP19A1 (Q95M61; by similarity)
- Canis lupus familiaris (Dog) (Canis familiaris): CYP19A1 (Q5QQX7; physiological direction left-to-right; by similarity)
- Capra hircus (Goat): CYP19A1 (Q6YI21; physiological direction left-to-right; by similarity)
- Carassius auratus (Goldfish): cyp19a2 (O73686; by similarity); cyp19a1 (P79690; by similarity)
- Coturnix japonica (Japanese quail) (Coturnix coturnix japonica): CYP19A1 (P79699; by similarity)
- Danio rerio (Zebrafish) (Brachydanio rerio): cyp19a1a (O42145; by similarity)
- Equus caballus (Horse): CYP19A1 (O46512; physiological direction left-to-right; by similarity)
- Gallus gallus (Chicken): CYP19A1 (P19098; by similarity)
- Ictalurus punctatus (Channel catfish) (Silurus punctatus): cyp19a1 (Q92111; by similarity)
- Leucopleurus acutus (Atlantic white-sided dolphin) (Lagenorhynchus acutus): CYP19A1 (Q69FB6; physiological direction left-to-right; by similarity)
- Mus musculus (Mouse): Cyp19a1 (P28649; physiological direction left-to-right; by similarity)
- Oreochromis niloticus (Nile tilapia) (Tilapia nilotica): cyp19a1 (P70091; by similarity)
- Oryctolagus cuniculus (Rabbit): CYP19A1 (Q29605; by similarity)
- Oryzias latipes (Japanese rice fish) (Japanese killifish): cyp19a1 (Q92087; by similarity)
- Ovis aries (Sheep): CYP19A1 (Q9XS28; by similarity)
- Rattus norvegicus (Rat): Cyp19a1 (P22443; by similarity)
- Sus scrofa (Pig): CYP19A3 (P79304; by similarity); CYP19A2 (P79430; by similarity); CYP19A1 (Q29624; by similarity)
- Taeniopygia guttata (Zebra finch) (Poephila guttata): CYP19A1 (Q92112; by similarity)

Literature: PMID:7217091, PMID:27702664, PMID:19129847, PMID:3104339

Enzyme classification: EC 1.14.14.14, aromatase
Gene Ontology function: GO:0070330 aromatase activity
Cross-references: MetaCyc RXN-14744; KEGG R10511
Comment: Multi-step reactions: RHEA:38179 and RHEA:38183 and RHEA:38187.
Rhea entry RHEA:38191.
